SCGB1D2 (Homo sapiens): relations recorded in Comparative Toxicogenomics Database

SCGB1D2 is affected by 1,1,1-Trichloro-2-(o-chlorophenyl)-2-(p-chlorophenyl)ethane [PMID 22609851]; 17alpha-ethynylestradiol [PMID 18936297]; 17beta-estradiol [PMID 17404688, 20660070, 22609851]; Arsenic Trioxide [PMID 20458559]; aflatoxin B1 [PMID 20106945, 21641981, 22100608]; aldehyde [PMID 25014914]; all-trans-retinoic acid [PMID 23830798]; benzo[a]pyrene [PMID 27901495, 32234424]; butanal [PMID 26079696]; cyclosporin A [PMID 20106945]; formaldehyde [PMID 23649840]; lead(0) [PMID 22313790]; methyl methanesulfonate [PMID 23649840]; nickel atom [PMID 24768652, 25583101]; paracetamol [PMID 29067470]; pentanal [PMID 26079696]; progesterone [PMID 17404688, 20660070]; propanal [PMID 26079696]; sodium arsenite [PMID 29301061]; zoledronic acid [PMID 24714768].